A compound

## Properties
Formula: C11H17N3O4
Exact mass: 255.1219
Mol weight: 255.2704

Name of this compound: HC Blue No.1
KEGG compound C19247
Also called: 2,2'-[[4-(Methylamino)-3-nitrophenyl]imino]bisethanol

## Cross-references
CAS: 2784-94-3
PubChem: 124489919
ChEBI: 82333
